MNXR180557: JM_Cre_624

Reaction: L-valine [side 1] + ATP [side 2] = L-valine [side 2] + ADP [side 2]
Not balanced or not checked. Transport between compartments.
Compounds:
- L-valine (MNXM199; chebi:57762), C5H11NO2, charge 0, SMILES CC(C)[C@H]([NH3+])C(=O)[O-]
- ATP (MNXM3; chebi:30616), C10H12N5O13P3, charge -4, SMILES NC1=NC=NC2=C1N=CN2[C@@H]1O[C@H](COP(=O)([O-])OP(=O)([O-])OP(=O)([O-])[O-])[C@@H](O)[C@H]1O
- ADP (MNXM40333; chebi:456216), C10H12N5O10P2, charge -3, SMILES NC1=NC=NC2=C1N=CN2[C@@H]1O[C@H](COP(=O)([O-])OP(=O)([O-])[O-])[C@@H](O)[C@H]1O

The same reaction in each source database:
- ModelSEED rxn34105 (JM_Cre_624): ATP [inside] + Valine [outside] = ADP [inside] + Valine [inside]
